A biosynthetic gene cluster
Organism: Pseudomonas protegens Pf-5 (NCBI taxon 220664)
Biosynthetic class: NRPS, Type I (release by macrolactonization)
Locus: CP000076.1, positions 2364934-2411953. Evidence linking the locus to the compound: Knock-out studies; Gene expression correlated with compound production
Annotation: completeness complete, quality questionable.

Genes, in cluster order
- PFL_2142 (AAY91416.1; 476 aa, - strand): efflux transporter, outer membrane factor lipoprotein, NodT family. predicted role: transport
- PFL_2143 (AAY91417.1; 266 aa, - strand): transcriptional regulator, LuxR family
- PFL_2144 (AAY91418.1; 48 aa, - strand): conserved hypothetical protein
- ofaA (PFL_2145, AAY91419.3; 2121 aa, + strand): non-ribosomal peptide synthetase OfaA. predicted role: biosynthetic; domain order Condensation_Starter - AMP-binding - PCP - Condensation_Dual - AMP-binding - PCP
- ofaB (PFL_2146, AAY91420.2; 4367 aa, + strand): non-ribosomal peptide synthetase OfaB. predicted role: biosynthetic; domain order Condensation_Dual - AMP-binding - PCP - Condensation_Dual - AMP-binding - PCP - Condensation_Dual - AMP-binding - PCP - Condensation_Dual - AMP-binding - PCP
- ofaC (PFL_2147, AAY91421.3; 4901 aa, + strand): non-ribosomal peptide synthetase OfaC. predicted role: biosynthetic; domain order Condensation_Dual - AMP-binding - PCP - Condensation_LCL - AMP-binding - PCP - Condensation_LCL - AMP-binding - PCP - Condensation_Dual - AMP-binding - PCP - Thioesterase - Thioesterase
- PFL_2148 (AAY91422.1; 383 aa, + strand): efflux transporter, RND family, MFP subunit. predicted role: transport
- PFL_2149 (AAY91423.1; 652 aa, + strand): efflux ABC transporter, permease/ATP-binding protein. predicted role: transport
- PFL_2150 (AAY91424.1; 262 aa, - strand): transcriptional regulator, LuxR family
- PFL_2151 (AAY91425.1; 137 aa, - strand): glyoxalase family protein
- PFL_2152 (AAY91426.1; 502 aa, - strand): radical SAM domain protein. predicted role: biosynthetic, additional; domains PF04055, TIGR04085, SPASM
- PFL_2153 (AAY91427.1; 202 aa, - strand): conserved hypothetical protein
- PFL_2154 (AAY91428.1; 211 aa, - strand): conserved hypothetical protein
- PFL_2155 (AAY91429.1; 62 aa, - strand): conserved hypothetical protein
- PFL_2156 (AAY91430.1; 209 aa, - strand): HAD hydrolase, family IA, variant 3
- PFL_2157 (AAY91431.1; 85 aa, + strand): conserved hypothetical protein
- PFL_2158 (AAY91432.1; 61 aa, + strand): conserved hypothetical protein

Assembly line
Module 1 on ofaA (NRPS type1): condensation (Starter) - adenylation selecting leucine [Structure-based inference; Sequence-based prediction]
Module 2 on ofaA (NRPS type1): condensation (Dual) - adenylation selecting glutamic acid [Structure-based inference; Sequence-based prediction] - epimerase
Module 3 on ofaB (NRPS type1): condensation (Dual) - adenylation selecting threonine [Structure-based inference; Sequence-based prediction] - epimerase
Module 4 on ofaB (NRPS type1): condensation (Dual) - adenylation selecting isoleucine [Structure-based inference; Sequence-based prediction] - epimerase
Module 5 on ofaB (NRPS type1): condensation (Dual) - adenylation selecting leucine [Structure-based inference; Sequence-based prediction]
Module 6 on ofaB (NRPS type1): condensation (Dual) - adenylation selecting serine [Structure-based inference; Sequence-based prediction] - epimerase
Module 7 on ofaC (NRPS type1): condensation (Dual) - adenylation selecting leucine [Structure-based inference; Sequence-based prediction]
Module 8 on ofaC (NRPS type1): condensation (LCL) - adenylation selecting leucine [Structure-based inference; Sequence-based prediction]
Module 9 on ofaC (NRPS type1): condensation (LCL) - adenylation selecting serine [Structure-based inference; Sequence-based prediction] - epimerase
Module 10 on ofaC (NRPS type1): condensation (Dual) - adenylation selecting valine [Structure-based inference; Sequence-based prediction]

References: PMID 17254952

This cluster makes orfamide A, orfamide C (MIBiG BGC0000399).

Compounds
- orfamide A: C64H114N10O17, 1294.8363 Da; SMILES CCCCCCCCCCCC(O)CC(=O)N[C@@H](CC(C)C)C(=O)N[C@H](CCC(O)=O)C(=O)N[C@@H]1[C@@H](C)OC(=O)[C@@H](NC(=O)[C@@H](CO)NC(=O)[C@H](CC(C)C)NC(=O)[C@H](CC(C)C)NC(=O)[C@@H](CO)NC(=O)[C@H](CC(C)C)NC(=O)[C@H](NC1=O)C(C)CC)C(C)C; bioactivity: antialgal (lyses zoospores of Phytophthora sp.), antifungal, surfactant; database ids npatlas:NPA01606
- orfamide C: C62H110N10O17, 1266.8050 Da; SMILES CCCCCCCCCC(O)CC(=O)NC(CC(C)C)C(=O)NC(CCC(O)=O)C(=O)NC1C(C)OC(=O)C(NC(=O)C(CO)NC(=O)C(CC(C)C)NC(=O)C(CC(C)C)NC(=O)C(CO)NC(=O)C(CC(C)C)NC(=O)C(NC1=O)C(C)CC)C(C)C; database ids npatlas:NPA05175